Curated chemical-gene interactions, Comparative Toxicogenomics Database
Organism: Homo sapiens

The compound results in increased expression of mRNA:
- ACOX1 (PMID 24986865)
- PLIN2 (PMID 23737761)
- PPARA (PMID 16680075)
- SULT2A1 (PMID 15635043)

The compound results in decreased expression of mRNA:
- CCND2, MYB (PMID 12649303)
- APOA1 (PMID 7983038)

The compound results in decreased expression of protein:
- CCND2, MYB (PMID 12649303)

The compound results in decreased activity of protein:
- AKR1B10 (PMID 18325492)

The compound results in decreased activity of protein mutant form:
- AKR1B10 (PMID 18325492)

The compound results in increased expression of protein:
- CD14 (PMID 12649303)

The compound results in increased activity of protein:
- LPL (PMID 8593127)

Interactions in context:
- [the compound co-treated with Fatty Acids, Unsaturated deficiency] results in increased expression of ACOX1 mRNA (PMID 11172741)
- the compound inhibits the reaction [AKR1B10 protein results in increased reduction of Daunorubicin] (PMID 19028477)
- the compound inhibits the reaction [AKR1B10 protein results in increased reduction of Glyceraldehyde] (PMID 19028477)
- the compound binds to and results in increased activity of PPARA protein (PMID 16731579)
- the compound promotes the reaction [Fatty Acids, Unsaturated deficiency results in increased expression of SCD1 mRNA] (PMID 11172741)
- the compound results in increased expression of and results in increased degradation of SCD1 mRNA (PMID 11172741)
- Dactinomycin inhibits the reaction [the compound results in increased expression of SCD1 mRNA] (PMID 11172741)
- the compound results in increased expression of and results in increased activity of SULT2A1 protein (PMID 15635043)

Compound: ciprofibrate (MeSH C019304)
